Forkhead Box Protein O1 (FoxO1) in Stroke: A Literature Review
Role of Forkhead Box Protein O1 (FoxO1) in Stroke: A Literature Review. Sichao Guo, et al. Aging Dis. 2022 Apr;13(2):521-533. PMC8947839, F4

Schematic model for role of FoxO1 in inflammation. After stroke, TRAF5 is activated, leading to the suppression of Akt pathway. Then the phosphorylation of FoxO1 is inhibited which further leads to the nuclear translocation and activation of FoxO1. Activation of FoxO1, resulting in an increase of MMP9, IL-1β, TNF-α at the transcriptional level, further leads to the increase of the inflammatory response. The solid line represents the pathway that occurs after stroke, and the dotted line represents the pathway suppressed after stroke.

Candidate Homo sapiens genes, from OCR of the figure and alias matching: FOXO1, MMP9, IL1B
